Pathway figure: Crosstalk between kallikrein–kinin system (KKS), coagulation, fibrinolysis, and complement cascade
Paper: A lesson from a saboteur: High‐MW kininogen impact in coronavirus‐induced disease 2019. Chiara Colarusso, et al. Br J Pharmacol. 2020 Nov;177(21):4866-4872. PMC7300552, F2

Caption: Crosstalk between kallikrein–kinin system (KKS), coagulation, fibrinolysis, and complement cascade. KKS (black box and arrows) consists of tissue and plasma kallikrein, which act on high‐MW kininogen (HMWK) and low‐MW kininogen (LMWK) to generate bradykinin (BK) and kallidin (Lys‐BK). BK and Lys‐BK, and their metabolites [des‐Arg10]kallidin ([Lys‐des‐Arg9]BK) and [des‐Arg9]BK), act via two G‐coupled receptors, B1 and B2 receptors, resulting in increased vascular permeability, vasodilation, oedema formation and ultimately hypotension. Plasma kallikrein, which is induced by the reciprocal activation of the factor XIIa (FXIIa) and plasma prekallikrein, also influences the fibrinolytic pathway by activating plasminogen into plasmin and leading to fibrin degradation and D‐dimer generation (yellow box and arrows). Beyond its role in KKS, FXIIa starts the intrinsic coagulation pathway (red arrows). Blood coagulation consists of an intrinsic and extrinsic (grey arrows) pathways, both resulting in activation of the coagulation factor X (FX), which subsequently leads to thrombin and fibrin generation (common pathway; blue arrows). The coagulation cascade is also a starting point for the complement system (pink box and arrows). FXIIa binds C1q component of the complement triggering the classic pathway; moreover, plasmin activation, which is also promoted via B2 receptor signalling, triggers C3 cleavage inducing the activation of both lecithin and extrinsic pathways of the complement
